Curated chemical-gene interactions, Comparative Toxicogenomics Database
Organism: Homo sapiens

The compound results in increased expression of mRNA:
- ADM2, ARTN, CGB2, CHAC1, EXPH5, GPR17, IGSF9, JPH3, MATN4, NHLRC4, NIBAN1, NMRAL2P, PCK2, SLC22A20P, SLC6A9, SPNS3, VGLL3 (PMID 36016515)
- CYP11B1, CYP11B2, CYP19A1, CYP1A1, CYP21A2, MC2R, NR0B1 (PMID 25625232)
- EGR1, SLC7A11, STC2, UCP1 (PMID 30227181)
- HMGCS1, OSGIN1, TXNIP, VPREB1 (PMID 31100301)
- MT-ND3 (PMID 31904472)

The compound results in decreased expression of mRNA:
- MT-ATP6, MT-ATP8, MT-CYB, MT-ND1, MT-ND2, MT-ND3, MT-ND4, MT-ND4L, MT-ND5, MT-ND6, PTGDS, PTGS1, PTGS2 (PMID 30227181)
- CCR5, CD69, COL6A2, MT-CO2, EGR1, SLIT2, SSPOP, UBE2R2-AS1 (PMID 36016515)
- CYP11A1, CYP17A1, HMGCR, HSD3B2, STAR (PMID 25625232)
- ABCA1, MT-CO1, MT-CO3 (PMID 31100301)

Interactions in context:
- [beauvericin co-treated with the compound] results in decreased expression of ABCA1 mRNA (PMID 31100301)
- [beauvericin co-treated with the compound] results in decreased expression of ABCG1 mRNA (PMID 31100301)
- [beauvericin co-treated with the compound] results in decreased expression of ACAT2 protein (PMID 32407736)
- [beauvericin co-treated with the compound] results in decreased expression of ACSL4 protein (PMID 32407736)
- [beauvericin co-treated with the compound] results in decreased expression of AK4 mRNA (PMID 31100301)
- [beauvericin co-treated with the compound] results in decreased expression of ALDH5A1 protein (PMID 32407736)
- [beauvericin co-treated with the compound] results in decreased expression of ANAPC13 protein (PMID 32407736)
- [beauvericin co-treated with the compound] results in increased expression of ATP1A1 protein (PMID 32407736)
- [beauvericin co-treated with the compound] results in decreased expression of ATP1A3 protein (PMID 32407736)
- [beauvericin co-treated with the compound] results in decreased expression of ATP5PB protein (PMID 32407736)
- [beauvericin co-treated with the compound] results in decreased expression of ATP5PF protein (PMID 32407736)
- [beauvericin co-treated with the compound co-treated with ochratoxin A] results in increased expression of ATP6 mRNA (PMID 34015425)
- [beauvericin co-treated with the compound] results in decreased expression of ATP6 mRNA (PMID 34015425)
- [beauvericin co-treated with the compound] results in increased expression of ATP6 mRNA (PMID 31100301)
- [Plant Extracts co-treated with beauvericin co-treated with the compound] results in decreased expression of ATP6 mRNA (PMID 34015425)
- [beauvericin co-treated with the compound] affects the expression of ATP8 mRNA (PMID 31100301)
- [beauvericin co-treated with the compound co-treated with ochratoxin A] results in decreased expression of ATP8 mRNA (PMID 34015425)
- [beauvericin co-treated with the compound] results in decreased expression of ATP8 mRNA (PMID 34015425)
- [Plant Extracts co-treated with beauvericin co-treated with the compound] results in decreased expression of ATP8 mRNA (PMID 34015425)
- [Plant Extracts co-treated with the compound] results in decreased expression of ATP8 mRNA (PMID 31904472)
- [beauvericin co-treated with the compound] results in decreased expression of BTF3L4 protein (PMID 32407736)
- [beauvericin co-treated with the compound] results in increased expression of C10ORF88B protein (PMID 32407736)
- [beauvericin co-treated with the compound] results in decreased expression of C11ORF21 protein (PMID 32407736)
- [beauvericin co-treated with the compound] results in decreased expression of CCDC180 protein (PMID 32407736)
- [beauvericin co-treated with the compound] results in decreased expression of CCNG2 mRNA (PMID 31100301)
- [beauvericin co-treated with the compound] results in increased expression of CCT5 protein (PMID 32407736)
- [beauvericin co-treated with the compound] results in increased expression of CD47 protein (PMID 32407736)
- [beauvericin co-treated with the compound] results in increased expression of CD81 protein (PMID 32407736)
- [beauvericin co-treated with the compound] results in decreased expression of CEBPB mRNA (PMID 31100301)
- [beauvericin co-treated with the compound] results in decreased expression of CEP170P1 protein (PMID 32407736)
- [beauvericin co-treated with the compound] results in increased expression of CNP protein (PMID 32407736)
- [beauvericin co-treated with the compound] results in decreased expression of COA6 protein (PMID 32407736)
- [beauvericin co-treated with the compound] results in increased expression of CORO1C protein (PMID 32407736)
- [beauvericin co-treated with the compound] affects the expression of COX1 mRNA (PMID 31100301)
- [beauvericin co-treated with the compound co-treated with ochratoxin A] results in decreased expression of COX1 mRNA (PMID 34015425)
- [beauvericin co-treated with the compound] results in decreased expression of COX1 mRNA (PMID 34015425)
- [Plant Extracts co-treated with beauvericin co-treated with the compound] results in decreased expression of COX1 mRNA (PMID 34015425)
- [Plant Extracts co-treated with the compound] results in decreased expression of COX1 mRNA (PMID 31904472)
- [beauvericin co-treated with the compound co-treated with ochratoxin A] results in decreased expression of COX3 mRNA (PMID 34015425)
- [beauvericin co-treated with the compound] results in decreased expression of COX3 mRNA (PMID 34015425)
- [Plant Extracts co-treated with beauvericin co-treated with the compound] results in decreased expression of COX3 mRNA (PMID 34015425)
- [beauvericin co-treated with the compound] results in increased expression of CPLANE2 protein (PMID 32407736)
- [beauvericin co-treated with the compound] results in decreased expression of CRIM1 mRNA (PMID 31100301)
- [beauvericin co-treated with the compound] results in decreased expression of CSDC2 protein (PMID 32407736)
- [beauvericin co-treated with the compound] results in decreased expression of CTPS1 protein (PMID 32407736)
- [beauvericin co-treated with the compound] results in decreased expression of CTSD protein (PMID 32407736)
- [beauvericin co-treated with the compound] results in decreased expression of CXCL8 protein (PMID 32407736)
- [beauvericin co-treated with the compound] results in decreased expression of CYP4F22 protein (PMID 32407736)
- [beauvericin co-treated with the compound] results in decreased expression of DCXR protein (PMID 32407736)
- [beauvericin co-treated with the compound] results in increased expression of DDX47 protein (PMID 32407736)
- [beauvericin co-treated with the compound] results in increased expression of DHRS7 protein (PMID 32407736)
- [beauvericin co-treated with the compound] results in increased expression of FAM157A protein (PMID 32407736)
- [beauvericin co-treated with the compound] results in increased expression of FMC1 protein (PMID 32407736)
- [beauvericin co-treated with the compound] results in decreased expression of GAA protein (PMID 32407736)
- [beauvericin co-treated with the compound] results in decreased expression of GNA14 protein (PMID 32407736)
- [beauvericin co-treated with the compound] results in increased expression of GNAI3 protein (PMID 32407736)
- [beauvericin co-treated with the compound] results in increased expression of GNB1 protein (PMID 32407736)
- [beauvericin co-treated with the compound] results in decreased expression of GOLGA1 protein (PMID 32407736)
- [beauvericin co-treated with the compound] results in increased expression of GPNMB protein (PMID 32407736)
- [beauvericin co-treated with the compound] results in decreased expression of GPR18 mRNA (PMID 31100301)
- [beauvericin co-treated with the compound] results in increased expression of H2BC21 protein (PMID 32407736)
- [beauvericin co-treated with the compound] results in decreased expression of HEXB protein (PMID 32407736)
- [beauvericin co-treated with the compound] results in decreased expression of HMGCS1 mRNA (PMID 31100301)
- [beauvericin co-treated with the compound] results in increased expression of HNRNPM protein (PMID 32407736)
- [beauvericin co-treated with the compound] results in increased expression of HNRNPU protein (PMID 32407736)
- [beauvericin co-treated with the compound] results in decreased expression of HSPA5 mRNA (PMID 31100301)
- [beauvericin co-treated with the compound] results in decreased expression of IL32 mRNA (PMID 31100301)
- [beauvericin co-treated with the compound] results in decreased expression of IMMT protein (PMID 32407736)
- [beauvericin co-treated with the compound] results in decreased expression of ISLR2 protein (PMID 32407736)
- [beauvericin co-treated with the compound] results in increased expression of ITGB1 protein (PMID 32407736)
- [beauvericin co-treated with the compound] results in decreased expression of JSRP1 protein (PMID 32407736)
- [beauvericin co-treated with the compound] results in decreased expression of KLF12 protein (PMID 32407736)
- [beauvericin co-treated with the compound] results in decreased expression of KPNB1 protein (PMID 32407736)
- [beauvericin co-treated with the compound] results in decreased expression of KRT16 protein (PMID 32407736)
- [beauvericin co-treated with the compound] results in increased expression of KRT27 protein (PMID 32407736)
- [beauvericin co-treated with the compound] results in increased expression of KRT5 protein (PMID 32407736)
- [beauvericin co-treated with the compound] results in decreased expression of KRT76 protein (PMID 32407736)
- [beauvericin co-treated with the compound] results in decreased expression of LAMP2 protein (PMID 32407736)
- [beauvericin co-treated with the compound] results in increased expression of LGALS14 protein (PMID 32407736)
- [beauvericin co-treated with the compound] results in decreased expression of MED6 protein (PMID 32407736)
- [beauvericin co-treated with the compound] results in decreased expression of MRPL12 mRNA (PMID 31100301)
- [Plant Extracts co-treated with the compound] results in decreased expression of MRPL12 mRNA (PMID 31904472)
- [beauvericin co-treated with the compound] results in decreased expression of MTRF1L protein (PMID 32407736)
- [beauvericin co-treated with the compound] results in increased expression of NARS1 protein (PMID 32407736)
- [beauvericin co-treated with the compound] results in increased expression of NARS2 protein (PMID 32407736)
- [beauvericin co-treated with the compound co-treated with ochratoxin A] results in increased expression of ND2 mRNA (PMID 34015425)
- [beauvericin co-treated with the compound] results in decreased expression of ND2 mRNA (PMID 31100301)
- [beauvericin co-treated with the compound] results in increased expression of ND2 mRNA (PMID 34015425)
- [Plant Extracts co-treated with beauvericin co-treated with the compound] results in increased expression of ND2 mRNA (PMID 34015425)
- [beauvericin co-treated with the compound co-treated with ochratoxin A] results in increased expression of ND3 mRNA (PMID 34015425)
- [beauvericin co-treated with the compound] results in decreased expression of ND3 mRNA (PMID 34015425)
- [beauvericin co-treated with the compound] results in increased expression of ND3 mRNA (PMID 31100301)
- [Plant Extracts co-treated with beauvericin co-treated with the compound] results in increased expression of ND3 mRNA (PMID 34015425)
- [Plant Extracts co-treated with the compound] results in increased expression of ND3 mRNA (PMID 31904472)
- [beauvericin co-treated with the compound co-treated with ochratoxin A] results in decreased expression of ND4 mRNA (PMID 34015425)
- [beauvericin co-treated with the compound] results in decreased expression of ND4 mRNA (PMID 34015425)
- [beauvericin co-treated with the compound] results in increased expression of ND4 mRNA (PMID 31100301)
- [Plant Extracts co-treated with beauvericin co-treated with the compound] results in increased expression of ND4 mRNA (PMID 34015425)
- [Plant Extracts co-treated with the compound] results in increased expression of ND4 mRNA (PMID 31904472)
- [beauvericin co-treated with the compound co-treated with ochratoxin A] results in increased expression of ND4L mRNA (PMID 34015425)
- [beauvericin co-treated with the compound] results in decreased expression of ND4L mRNA (PMID 34015425)
- [Plant Extracts co-treated with beauvericin co-treated with the compound] results in increased expression of ND4L mRNA (PMID 34015425)
- [beauvericin co-treated with the compound co-treated with ochratoxin A] results in increased expression of ND5 mRNA (PMID 34015425)
- [beauvericin co-treated with the compound] results in decreased expression of ND5 mRNA (PMID 31100301, 34015425)
- [Plant Extracts co-treated with beauvericin co-treated with the compound] results in increased expression of ND5 mRNA (PMID 34015425)
- [beauvericin co-treated with the compound co-treated with ochratoxin A] results in decreased expression of ND6 mRNA (PMID 34015425)
- [beauvericin co-treated with the compound] results in decreased expression of ND6 mRNA (PMID 34015425)
- [Plant Extracts co-treated with beauvericin co-treated with the compound] results in increased expression of ND6 mRNA (PMID 34015425)
- [beauvericin co-treated with the compound] results in increased expression of NDRG1 protein (PMID 32407736)
- [beauvericin co-treated with the compound] results in decreased expression of NEXN-AS1 protein (PMID 32407736)
- [beauvericin co-treated with the compound] results in decreased expression of NQO1 mRNA (PMID 31100301)
- [beauvericin co-treated with the compound] results in increased expression of NUDT1 protein (PMID 32407736)
- [beauvericin co-treated with the compound co-treated with ochratoxin A] results in decreased expression of OSGIN1 mRNA (PMID 34015425)
- [beauvericin co-treated with the compound] results in decreased expression of OSGIN1 mRNA (PMID 31100301, 34015425)
- [beauvericin co-treated with the compound] results in increased expression of OSTC protein (PMID 32407736)
- [beauvericin co-treated with the compound] results in increased expression of PARVG protein (PMID 32407736)
- [beauvericin co-treated with the compound] results in increased expression of PFN1 protein (PMID 32407736)
- [beauvericin co-treated with the compound] results in increased expression of PGAM1 protein (PMID 32407736)
- [beauvericin co-treated with the compound] results in increased expression of PGK1 protein (PMID 32407736)
- [beauvericin co-treated with the compound] results in increased expression of PHGDH protein (PMID 32407736)
- [beauvericin co-treated with the compound] results in decreased expression of PHKA2 protein (PMID 32407736)
- [beauvericin co-treated with the compound] results in decreased expression of PLS3 protein (PMID 32407736)
- [beauvericin co-treated with the compound] results in decreased expression of POTEJ protein (PMID 32407736)
- [beauvericin co-treated with the compound] results in increased expression of PPA1 protein (PMID 32407736)
- [beauvericin co-treated with the compound] results in decreased expression of PPIAL4A protein (PMID 32407736)
- [beauvericin co-treated with the compound] results in decreased expression of PPT1 protein (PMID 32407736)
- [beauvericin co-treated with the compound] results in increased expression of PRKCA protein (PMID 32407736)
- [beauvericin co-treated with the compound] results in increased expression of PSMA5 protein (PMID 32407736)
- [beauvericin co-treated with the compound] results in decreased expression of PSME4 protein (PMID 32407736)
- [beauvericin co-treated with the compound] results in increased expression of PTGES3 protein (PMID 32407736)
- [beauvericin co-treated with the compound] results in increased expression of PTPRC protein (PMID 32407736)
- [beauvericin co-treated with the compound] results in decreased expression of RAB11FIP5 protein (PMID 32407736)
- [beauvericin co-treated with the compound] results in increased expression of RAB5A protein (PMID 32407736)
- [beauvericin co-treated with the compound] results in increased expression of RAC3 protein (PMID 32407736)
- [beauvericin co-treated with the compound] results in increased expression of RAP1A protein (PMID 32407736)
- [beauvericin co-treated with the compound] affects the expression of RNR2 mRNA (PMID 31100301)
- [beauvericin co-treated with the compound co-treated with ochratoxin A] results in decreased expression of RNR2 mRNA (PMID 34015425)
- [beauvericin co-treated with the compound] results in decreased expression of RNR2 mRNA (PMID 34015425)
- [Plant Extracts co-treated with beauvericin co-treated with the compound] results in decreased expression of RNR2 mRNA (PMID 34015425)
- [beauvericin co-treated with the compound] results in increased expression of RP2 protein (PMID 32407736)
- [beauvericin co-treated with the compound] results in increased expression of RPL37A protein (PMID 32407736)
- [beauvericin co-treated with the compound] results in increased expression of RPL5 protein (PMID 32407736)
- [beauvericin co-treated with the compound] results in decreased expression of RPL8 protein (PMID 32407736)
- [beauvericin co-treated with the compound] results in increased expression of RXRA protein (PMID 32407736)
- [beauvericin co-treated with the compound] results in decreased expression of SCML2 protein (PMID 32407736)
- [beauvericin co-treated with the compound] results in decreased expression of SDF2L1 protein (PMID 32407736)
- [beauvericin co-treated with the compound] results in increased expression of SDR42E2 protein (PMID 32407736)
- [beauvericin co-treated with the compound] results in increased expression of SLC1A5 protein (PMID 32407736)
- [beauvericin co-treated with the compound] results in increased expression of SLC2A1 protein (PMID 32407736)
- [beauvericin co-treated with the compound] results in increased expression of SLC3A2 protein (PMID 32407736)
- [beauvericin co-treated with the compound] results in increased expression of SNRPD2 protein (PMID 32407736)
- [beauvericin co-treated with the compound] results in decreased expression of SNRPD3 protein (PMID 32407736)
- [beauvericin co-treated with the compound] results in increased expression of SRSF7 protein (PMID 32407736)
- [beauvericin co-treated with the compound co-treated with ochratoxin A] results in decreased expression of SRXN1 mRNA (PMID 34015425)
- [beauvericin co-treated with the compound] results in decreased expression of SRXN1 mRNA (PMID 31100301, 34015425)
- [Plant Extracts co-treated with beauvericin co-treated with the compound] results in decreased expression of SRXN1 mRNA (PMID 34015425)
- [beauvericin co-treated with the compound] results in decreased expression of SSBP1 protein (PMID 32407736)
- [beauvericin co-treated with the compound] results in decreased expression of TBC1D2B protein (PMID 32407736)
- [beauvericin co-treated with the compound] results in decreased expression of TCN2 protein (PMID 32407736)
- [beauvericin co-treated with the compound] results in decreased expression of TCP11L1 protein (PMID 32407736)
- [beauvericin co-treated with the compound] results in decreased expression of TCP11L2 protein (PMID 32407736)
- [beauvericin co-treated with the compound] results in increased expression of THYN1 protein (PMID 32407736)
- [beauvericin co-treated with the compound] results in decreased expression of TIMM9 protein (PMID 32407736)
- [beauvericin co-treated with the compound] results in decreased expression of TK1 protein (PMID 32407736)
- [beauvericin co-treated with the compound] results in increased expression of TMEM263 protein (PMID 32407736)
- [beauvericin co-treated with the compound] results in decreased expression of TOMM22 protein (PMID 32407736)
- [beauvericin co-treated with the compound] results in decreased expression of TOMM7 protein (PMID 32407736)
- [beauvericin co-treated with the compound] results in increased expression of TUBA1B protein (PMID 32407736)
- [beauvericin co-treated with the compound] results in increased expression of TUBB protein (PMID 32407736)
- [beauvericin co-treated with the compound] results in increased expression of TUBB3 protein (PMID 32407736)
- [beauvericin co-treated with the compound] results in increased expression of TUBB4A protein (PMID 32407736)
- [beauvericin co-treated with the compound] results in increased expression of TUBB4B protein (PMID 32407736)
- [beauvericin co-treated with the compound co-treated with ochratoxin A] results in increased expression of TXNIP mRNA (PMID 34015425)
- [Plant Extracts co-treated with beauvericin co-treated with the compound] results in increased expression of TXNIP mRNA (PMID 34015425)
- [Plant Extracts co-treated with the compound] results in increased expression of TXNIP mRNA (PMID 31904472)
- [beauvericin co-treated with the compound co-treated with ochratoxin A] results in increased expression of UCP2 mRNA (PMID 34015425)
- [beauvericin co-treated with the compound] results in decreased expression of UCP2 mRNA (PMID 31100301, 34015425)
- [Plant Extracts co-treated with beauvericin co-treated with the compound] results in increased expression of UCP2 mRNA (PMID 34015425)
- [beauvericin co-treated with the compound] results in decreased expression of UCP3 mRNA (PMID 31100301)
- [beauvericin co-treated with the compound] results in increased expression of YKT6 protein (PMID 32407736)

Effects on cell and tissue processes:
- the compound results in increased apoptotic process, in BALB 3T3 Cells (PMID 27163883)
- the compound results in decreased ATP biosynthetic process, in Hep G2 Cells (PMID 27163883)
- the compound results in decreased ATP biosynthetic process, in BALB 3T3 Cells (PMID 27163883)
- the compound results in decreased cell population proliferation, in Adrenal Glands, Cell Line, Tumor (PMID 25625232)
- the compound results in decreased cell population proliferation, in Hep G2 Cells (PMID 27163883)
- the compound results in increased negative regulation of mitotic cell cycle, in Adrenal Glands, Cell Line, Tumor (PMID 25625232)
- [deoxynivalenol co-treated with the compound] results in decreased positive regulation of apoptotic process, in Caco-2 Cells (PMID 39153657)
- the compound inhibits the reaction [deoxynivalenol results in increased positive regulation of apoptotic process], in Caco-2 Cells (PMID 39153657)
- [deoxynivalenol co-treated with the compound] results in decreased positive regulation of reactive oxygen species biosynthetic process, in Caco-2 Cells (PMID 39153657)
- the compound inhibits the reaction [deoxynivalenol results in increased positive regulation of reactive oxygen species biosynthetic process], in Caco-2 Cells (PMID 39153657)
- [beauvericin co-treated with the compound] affects reactive oxygen species metabolic process, in Endothelial Cells, Cell Line, Intracellular Space (PMID 34015425)
- [[beauvericin co-treated with the compound] affects reactive oxygen species metabolic process] which results in decreased abundance of Reactive Oxygen Species, in Endothelial Cells, Cell Line, Intracellular Space (PMID 34015425)
- [beauvericin co-treated with the compound co-treated with Plant Extracts] affects reactive oxygen species metabolic process, in Endothelial Cells, Cell Line, Intracellular Space (PMID 34015425)
- [[beauvericin co-treated with the compound co-treated with Plant Extracts] affects reactive oxygen species metabolic process] which results in increased abundance of Reactive Oxygen Species, in Endothelial Cells, Cell Line, Intracellular Space (PMID 34015425)

Compound: enniatins (MeSH C100264)
